IGKV4-1: innate immunity interactions
Curated in InnateDB. Organism: Homo sapiens.

Complex of 103 interactors (physical association). anti bait coimmunoprecipitation, peripheral blood, PMID 22278372